Pathway figure: Changes in the Activity of the CLE41/PXY/WOX Signaling Pathway in the Birch Cambial Zone under Different Xylogenesis Patterns
Paper: Changes in the Activity of the CLE41/PXY/WOX Signaling Pathway in the Birch Cambial Zone under Different Xylogenesis Patterns. Natalia A. Galibina, et al. Plants (Basel). 2022 Jul;11(13):1727. PMC9269193, F10
Automatic matches of the figure's words to Homo sapiens gene names (unchecked): BIN2

Caption: The schematic representation of the hormonal and molecular genetic regulation of cambium activity in woody plants. The TDIF signal peptide is produced in the phloem and migrates to the cambium, where it binds to its TDR receptor. The TDIF/TDR signaling activates WOX4 by regulating cambium cell proliferation [,,]. TDIF binding to TDR activates GSK3 (BIN2) and leads to the phosphorylation and degradation of the BES1 protein. BES1 promotes xylem differentiation and also suppresses WOX4 expression, so its degradation preserves cambium pluripotency []. The TRD acts as a suppressor of another GSK3—BIN2-LIKE 1 (BIL1). BIL1 in the absence of TDR phosphorylates the auxin-dependent transcription factor of ARF5, releasing it by weakening the interaction of ARF5 with the AUX/IAA repressor []. Phosphorylation of ARF5 enhances its activity in suppressing the cytokine response through the expression of ARR7/15 and leads to a decrease in cambium proliferation []. Auxin signal transduction in cambial stem cells is required to maintain cambial activity []. The level of auxin signal transmission increases in the differentiating xylem. High concentrations of auxin promote the ubiquitin-mediated proteolysis of Aux/IAA transcriptional repressors, releasing ARF5 to regulate xylem differentiation. ARF5 autonomously limits the number of stem cells by downregulating the WOX4 activity and increasing the HB8 gene expression, positively influencing xylem differentiation [].
